Reaction: 1,2-Diacyl-sn-glycerol(20:5(5Z,8Z,11Z,14Z,17Z)/20:5(5Z,8Z,11Z,14Z,17Z)) (MNXM1091561) + Phosphatidylethanolamine(20:5(5Z,8Z,11Z,14Z,17Z)/18:3(6Z,9Z,12Z)) (MNXM1093906) = 1-20:5(5Z,8Z,11Z,14Z,17Z)-2-lysophosphatidylethanolamine (MNXM1091657) + Triacylglycerol (20:5(5Z,8Z,11Z,14Z,17Z)/20:5(5Z,8Z,11Z,14Z,17Z)/18:3(6Z,9Z,12Z)) (MNXM1094230)
Not balanced or not checked.
Compounds:
- 1,2-Diacyl-sn-glycerol(20:5(5Z,8Z,11Z,14Z,17Z)/20:5(5Z,8Z,11Z,14Z,17Z)) (MNXM1091561; biggM:12dgr205n3)
- Phosphatidylethanolamine(20:5(5Z,8Z,11Z,14Z,17Z)/18:3(6Z,9Z,12Z)) (MNXM1093906; biggM:pe205n3183n6)
- 1-20:5(5Z,8Z,11Z,14Z,17Z)-2-lysophosphatidylethanolamine (MNXM1091657; biggM:1agpe205)
- Triacylglycerol (20:5(5Z,8Z,11Z,14Z,17Z)/20:5(5Z,8Z,11Z,14Z,17Z)/18:3(6Z,9Z,12Z)) (MNXM1094230; biggM:tag205n3205n3183n6)

The same reaction in each source database:
- BiGG: 1-20:5(5Z,8Z,11Z,14Z,17Z)-2-lysophosphatidylethanolamine + Triacylglycerol (20:5(5Z,8Z,11Z,14Z,17Z)/20:5(5Z,8Z,11Z,14Z,17Z)/18:3(6Z,9Z,12Z)) = 1,2-Diacyl-sn-glycerol(20:5(5Z,8Z,11Z,14Z,17Z)/20:5(5Z,8Z,11Z,14Z,17Z)) + Phosphatidylethanolamine(20:5(5Z,8Z,11Z,14Z,17Z)/18:3(6Z,9Z,12Z))

Names: Phospholipid: diacylglycerol acyltransferase (20:5(5Z,8Z,11Z,14Z,17Z)/20:5(5Z,8Z,11Z,14Z,17Z)/18:3(6Z,9Z,12Z))

Source identifiers: BiGG PLDAGAT_EPA_EPA_GLNA_PE_15_c
MetaNetX MNXR161145
